Candidate Homo sapiens genes, from OCR of the figure and alias matching: 100187907, TRAF6, IRF3, IL1B

Caption: Overview of the TLR4 signalling pathway. The mechanisms underlying the inhibitory effects of Shinbaro3 on the LPS-induced inflammatory response.
Paper: The Anti-Inflammatory Effects of Shinbaro3 Is Mediated by Downregulation of the TLR4 Signalling Pathway in LPS-Stimulated RAW 264.7 Macrophages. Hwa-Jin Chung, et al. Mediators Inflamm. 2018;2018:4514329. PMC5907526, F8
Pathway figure: Overview of the TLR4 signalling pathway
